Caption: The GO interaction network of coexpression genes (the emapplot of coexpression genes from BP enriched pathway).
Paper: Using Network Pharmacology to Explore Potential Treatment Mechanism for Coronary Heart Disease Using Chuanxiong and Jiangxiang Essential Oils in Jingzhi Guanxin Prescriptions. Jia Tai, et al. Evid Based Complement Alternat Med. 2019;2019:7631365. PMC6854988, F8
Pathway figure: The GO interaction network of coexpression genes (the emapplot of coexpression genes from BP enriched pathway)
